Ubiquinone biosynthesis in Talaromyces marneffei (strain ATCC 18224 / CBS 334.59 / QM 7333) (Penicillium marneffei)

Class: Cofactor biosynthesis

Member: Ubiquinone biosynthesis protein coq4, mitochondrial, gene coq4, UniProt B6QTE1, EC 4.1.1.130
  a 4-hydroxy-3-methoxy-5-(all-trans-polyprenyl)benzoate + H(+) = a 2-methoxy-6-(all-trans-polyprenyl)phenol + CO2 [RHEA:81179]
  Cofactors: Zn(2+)
  Location: Mitochondrion inner membrane; Peripheral membrane protein; Matrix side
  Function: Lyase that catalyzes the C1-decarboxylation of 4-hydroxy-3-methoxy-5-(all-trans-polyprenyl)benzoic acid into 2-methoxy-6-(all-trans-polyprenyl)phenol during ubiquinone biosynthesis.
  Evidence for the pathway: by sequence model
